Pathway figure: STAT3-Driven Regulation of PD-L1 and Its Role in Breast Cancer ProgressionThis schematic depicts the central role of STAT3 in modulating PD-L1 expression and shaping critical processes involved in breast cancer advancement
Paper: JAK/STAT-mediated regulation of PD-L1 expression in breast cancer: Molecular mechanisms and implications for immunotherapy. Hua Sang, et al. iScience. 2026 Mar 20;29(3). PMC12996710, F2
Text mining of the figure suggests these Homo sapiens genes: HDAC2, STAT3, ANXA1, UBR5, UCHL1, PARP1, HDAC6, STAT1, SPDL1, PDK1, IL20RA

Caption: STAT3-Driven Regulation of PD-L1 and Its Role in Breast Cancer ProgressionThis schematic depicts the central role of STAT3 in modulating PD-L1 expression and shaping critical processes involved in breast cancer advancement. STAT3 activation upregulates PD-L1 across tumor cells, immune components, and the broader tumor microenvironment, thereby enabling immune escape through the inhibition of CD8+ T cell activity. Interactions among STAT3, tumor-associated macrophages, cancer-associated fibroblasts, and extracellular vesicles further reinforce immunosuppressive signaling and tumor-promoting dynamics. Elucidating these interconnected pathways highlights promising therapeutic opportunities aimed at disrupting the STAT3-PD-L1 axis in breast cancer
